17beta-estradiol + A = estrone + AH2
Rhea reaction RHEA:42228

Left side:
- 17beta-estradiol [17β-estradiol]: CHEBI:16469; formula C18H24O2, charge 0; SMILES C[C@]12CC[C@@H]3c4ccc(O)cc4CC[C@H]3[C@@H]1CC[C@@H]2O
- A [hydrogen acceptor]: CHEBI:13193; formula R, charge 0; SMILES *
Right side:
- estrone: CHEBI:17263; formula C18H22O2, charge 0; SMILES C[C@]12CC[C@@H]3c4ccc(O)cc4CC[C@H]3[C@@H]1CCC2=O
- AH2 [hydrogen donor]: CHEBI:17499; formula H2R, charge 0; SMILES [H]*[H]
Reaction SMILES (left to right): [H][C@@]12CCC3=CC(O)=CC=C3[C@@]1([H])CC[C@]1(C)[C@@H](O)CC[C@@]21[H].*>>[H][C@@]12CCC3=C(C=CC(O)=C3)[C@@]1([H])CC[C@]1(C)C(=O)CC[C@@]21[H].[H]*[H]
Status: approved, chemically balanced.
General form of 1 reaction(s):
- 17beta-estradiol + NADP(+) = estrone + NADPH + H(+) (RHEA:24616)

Literature: PMID:17951538
